CDH3: pathway-derived functional interactions
Reactome functional interaction network. Organism: Homo sapiens.

CDH3 is acted on by [catalysis, same complex, shared input] CTNNB1.
CDH3 is acted on by [catalysis] ADAM17, APH1B, MMP1, MMP13, MMP14, MMP15, MMP16, MMP19, MMP2, MMP20, MMP21, MMP23B, MMP24, MMP25, MMP27, MMP7, MMP8, MMP9, NCSTN, PSEN1, PSEN2, PSENEN.
CDH3 is acted on by [expression control] SP1, STAT3.
CDH3 is functionally linked, without direction, to [same complex, shared input] ACTA1, ACTA2, ACTB, ACTBL2, ACTC1, ACTG1, ACTG2, CTNNA1, CTNNA2, CTNND1, JUP.
CDH3 is functionally linked, without direction, to [same complex] ACTR2, CTNNA3, CTNNAL1.
CDH3 is functionally linked, without direction, to [shared input] CDH1, CDH10, CDH11, CDH12, CDH13, CDH15, CDH16, CDH17, CDH18, CDH19, CDH20, CDH22, CDH23, CDH24, CDH4, CDH5, CDH6, CDH7, CDH8, CDH9, CDHR1, CDHR2, CELSR1, CELSR2, CELSR3, DCHS1, FAT1, FAT2, PCDH1, PCDH10, PCDH11X, PCDH11Y, PCDH12, PCDH15, PCDH20, PCDH7, PCDH8, PCDH9, PCDHA1, PCDHA10, PCDHA11, PCDHA12, PCDHA13, PCDHA2, PCDHA3, PCDHA4, PCDHA5, PCDHA6, PCDHA7, PCDHA8, PCDHA9, PCDHAC1, PCDHAC2, PCDHB1, PCDHB10, PCDHB11, PCDHB12, PCDHB13, PCDHB14, PCDHB15, PCDHB16, PCDHB2, PCDHB3, PCDHB4, PCDHB5, PCDHB6, PCDHB7, PCDHB8, PCDHGA1, PCDHGA10, PCDHGA11, PCDHGA12, PCDHGA2, PCDHGA3, PCDHGA5, PCDHGA6, PCDHGA7, PCDHGA8, PCDHGB1, PCDHGB2, PCDHGB4, PCDHGB6, PCDHGB7, PCDHGC3, PCDHGC4, PCDHGC5.